Pathway figure: Capping mechanisms in RNA viruses
Paper: The Battle of RNA Synthesis: Virus versus Host. Alex Harwig, et al. Viruses. 2017 Oct;9(10):309. PMC5691660, F2

Caption: Capping mechanisms in RNA viruses. (A) The eukaryotic mRNA cap consists of a 7-methylguanosine linked to the initiator nucleoside of mRNA through the 5′-5′ triphosphate bridge. The methyl group at the N7 position of the guanosine is shaded gray; (B) the conventional RNA capping pathway; (C) the L-dependent capping pathway utilized by negative-sense ssRNA viruses; (D) the FluPol complex with the polymerase acidic endonuclease (PA-endo), PA C-terminal (PA-C), polymerase basic 2 cap-binding (PB2-cap) and PB1 domains indicated. The influenza viral RNA (vRNA; purple) is circularized with the extreme 5′ end docked in a pocket formed by PA-C and PB1 and the 3′ end loaded in the FluPol active center (yellow star); (E) the first step in cap-snatching is the recognition and binding of FluPol to the phosphorylated Ser5 of RNAPII through its PA-C domain. This will allow the PB2-cap domain to bind the cap and to direct the nascent RNA towards PA-endo. After cleavage the nascent RNA will be loaded into the active domain of FluPol where it will be used to prime the 3′ end of the vRNA, allowing elongation of the RNA primer from 5′ to 3′ direction (indicated with black arrow).
